MAPK7 (mitogen-activated protein kinase 7)
Homo sapiens, PhosphoSitePlus kinase-substrate dataset

Notation: residue and position, then seven residues on each side, with modifiable residues in lower case

Substrates (10):
- MEF2A (myocyte enhancer factor 2A): T319 tPVVSVTtPSLPPQG (in vivo and in vitro); S355 SALQGFNsPGMLSLG (in vivo and in vitro); T312 QATQPLAtPVVSVTt (in vivo and in vitro)
- SGK1 (serum/glucocorticoid regulated kinase 1): S78 ANPsPPPsPsQQINL (in vivo and in vitro)
- MAPK7 (mitogen-activated protein kinase 7): S774 QADsAsLsAsLLADW (in vivo); S772 DGQADsAsLsAsLLA (in vivo); S770 PQDGQADsAsLsAsL (in vivo); T733 LPPVFsGtPKGSGAG (in vivo and in vitro); S731 DPLPPVFsGtPKGSG (in vivo and in vitro); S496 SRLRDGPsAPLEAPE (in vitro); S421 CPDVEMPsPWAPSGD (in vitro); T28 VkAEPAHtAAsVAAk (in vitro); S433 SGDCAMEsPPPAPPP (in vitro)
- DLG1 (discs large MAGUK scaffold protein 1): S158 FVsHsHIsPIKPTEA in MAGUK_N_PEST (in vivo)
- MAP2K5 (mitogen-activated protein kinase kinase 5): S149 sNSLkKssAELKkIL (in vitro); S129 VNTrAGPsQHSsPAV (in vitro); S137 QHSsPAVsDSLPsNS (in vitro); S142 AVsDSLPsNSLkKss (in vitro)
- FOS (Fos proto-oncogene, AP-1 transcription factor subunit): T232 GGLPEVAtPESEEAF (in vitro); S32 DSLSYyHsPADSFSS (in vitro)
- MEF2C (myocyte enhancer factor 2C): S387 TRHEAGRsPVDSLSS (in vivo and in vitro)
- PML (PML nuclear body scaffold): S403 AAVskkAsPEAAstP in DUF3583 (in vitro); T409 AsPEAAstPRDPIDV in DUF3583 (in vitro)
- MYC (MYC proto-oncogene, bHLH transcription factor): S77 LLPtPPLsPsRRsGL in Myc_N (in vivo and in vitro)
- ETS1 (ETS proto-oncogene 1, transcription factor): T38 CADVPLLtPSSkEMM (in vivo and in vitro)
